MIBiG BGC0003139: 

Organism: Streptococcus suis YS35 (NCBI taxon 1214199)
Biosynthetic class: ribosomal, RiPP (RiPP type Lanthipeptide; No peptidase gene was identified in this paper)
Locus: GCA_000441215.1. Evidence linking the locus to the compound: Heterologous expression [doi:10.1021/acs.biochem.2c00534]; Enzymatic assays [doi:10.1021/acs.biochem.2c00534]
Annotation: completeness complete, quality low, entry retired (Invalid locus information GCA_000441215.1; Missing compound name).

References: doi:10.1021/acs.biochem.2c00534